Pathway: L-leucine biosynthesis
Organism: Brucella anthropi (strain ATCC 49188 / DSM 6882 / CCUG 24695 / JCM 21032 / LMG 3331 / NBRC 15819 / NCTC 12168 / Alc 37) (Ochrobactrum anthropi)

Class: Amino-acid biosynthesis

Sub-pathway: L-leucine from 3-methyl-2-oxobutanoate
Step 2 of 4: 3-isopropylmalate dehydratase large subunit, gene leuC (Oant_0947), UniProt A6WXG4, EC 4.2.1.33
  (2R,3S)-3-isopropylmalate = (2S)-2-isopropylmalate [RHEA:32287]
  Cofactors: [4Fe-4S] cluster
  Function: Catalyzes the isomerization between 2-isopropylmalate and 3-isopropylmalate, via the formation of 2-isopropylmaleate.
  Evidence for the pathway: by sequence model
Step 2 of 4: 3-isopropylmalate dehydratase small subunit, gene leuD (Oant_3297), UniProt A6X449, EC 4.2.1.33
  (2R,3S)-3-isopropylmalate = (2S)-2-isopropylmalate [RHEA:32287]
  Evidence for the pathway: by sequence model
